Organism: Flavobacteria bacterium BAL38
Source: RegPrecise 3
Regulator type: Transcription factor
Size: 1 genes in 1 operons
Method: comparative genomics reconstruction; positions are relative to the first gene's start codon

Regulated operons:
Operon omp
  Site: AACCGGACTAT-(12)-ATCTGGACTAT-(4)-GTAGTCCGGAA at -86 (score 14.2)
  omp (FBBAL38_06300): TonB-dependent receptor domain protein, putative outer membrane transporter

Regulon: Fjoh_4822 regulon
Biological process: Metabolite transport
Regulator family: GntR/MocR
Regulator locus tag: FBBAL38_06295
Regulog: Fjoh_4822 - Flavobacteria
